Drug: Trastuzumab duocarmazine (USAN/INN)
KEGG drug D11375

Properties:
  Type: Antibody-drug conjugate

Efficacy:
  Antineoplastic, Alkylating agent, Receptor tyrosine kinase inhibitor, Anti-HER2 antibody

Targets:
  ERBB2 (HER2, CD340)
  DNA

Class:
  Antineoplastic
  DG01918  Tyrosine kinase inhibitor
  DG01917  Receptor tyrosine kinase inhibitor
  DG03158  HER2 inhibitor

Classification:
  Anatomical Therapeutic Chemical (ATC) classification > L ANTINEOPLASTIC AND IMMUNOMODULATING AGENTS > L01 ANTINEOPLASTIC AGENTS > L01F MONOCLONAL ANTIBODIES AND ANTIBODY DRUG CONJUGATES > L01FD HER2 (Human Epidermal Growth Factor Receptor 2) inhibitors > L01FD05 Trastuzumab duocarmazine
  Drug groups > Antineoplastic > DG01918  Tyrosine kinase inhibitor > DG01917  Receptor tyrosine kinase inhibitor > DG03158  HER2 inhibitor
  Target-based classification of drugs > Protein kinases > Receptor tyrosine kinases (RTK) > EGFR family > ERBB2 (HER2, CD340)

Comment:
  ATC code: L01FD05

Cross-references:
  CAS: 1642152-40-6
  PubChem: 384585353
